cry1a (ZFIN:ZDB-GENE-010426-2)
GO-CAM causal activity model. Organism: Danio rerio.

Annotated activities:
- cry1a acts causally upstream of or within response to hydrogen peroxide [expression pattern: PMID 17898172]
- cry1a acts causally upstream of or within negative regulation of DNA-templated transcription [direct assay: PMID 25630924]
- cry1a acts causally upstream of or within entrainment of circadian clock [direct assay: PMID 17785416]
- cry1a acts causally upstream of or within response to light stimulus [direct assay: PMID 17785416]
- cry1a has protein binding [physical interaction: PMID 17785416]
- cry1a has protein binding; input per2 [physical interaction: PMID 19652538]
Other statements:
- cry1a (contributes to protein binding (input bmal1a)) [physical interaction: PMID 19652538]
- cry1a (contributes to protein binding (input clocka)) [physical interaction: PMID 19652538]
- cry1a (located in nucleus) [direct assay: PMID 17785416]
- cry1a (part of transcription regulator complex) [physical interaction: PMID 12354100]